16-hydroxyhexadecanoate
Sus scrofa, Comparative Toxicogenomics Database, MeSH C474132

Effects on cell and tissue processes:
- [deoxynivalenol affects regulation of metabolic process] which results in decreased abundance of 16-hydroxyhexadecanoate, in Serum (PMID 35307453)
